Candidate Homo sapiens genes, from OCR of the figure and alias matching: ULK1, ATG101, ATG13, HEY, AMBRA1, ATG14, NRBF2, ATG12, CASP9, BAD, CASP3, ATG5
Candidate Mus musculus genes, from OCR of the figure and alias matching: Ulk1, Atg101, Atg13, Ambra1, Atg14, Nrbf2, Atg12, Casp9, Bad, Casp3, Atg5

Caption: Cardioprotective mechanism of catalpol in MI. Catalpol is able to upregulate Notch/Jagged pathway to stimulate angiogenesis after MI. Catalpol could also upregulate Apelin/APJ signaling pathway to exert cardioprotective effect. Activation of APJ later activates P13K/Akt pathway. APJ is involved in regulating Akt/eNOS pathway that could stimulate cell proliferation, angiogenesis, and DNA repair. Moreover, activation of Akt could scavenge the superoxide anion (free radical). NO is an antioxidant and could also exert vasodilation effect. However, under increment of free radicals, NO could react with O2∙ to form ONOO∙. ONOO∙ could further contribute to increase oxidative stress. This later leads to protein oxidation, mitochondrial dysfunction, apoptosis, DNA damage, inflammation, and lipid peroxidation. Catalpol is able to decrease oxidative stress by reducing O2∙, increasing NO, and reducing formation of ONOO∙. Akt activation could prevent apoptosis by inhibiting caspase 9 and Bad. Catalpol further exerts its cardioprotective effect by inhibiting caspase 3 and Bax and upregulating Bcl2. Catalpol is able to upregulate autophagy proteins such as Beclin1, AGT5, and LC3 that promotes autophagy.
Paper: Molecular and Biochemical Pathways of Catalpol in Alleviating Diabetes Mellitus and Its Complications. Subrat Kumar Bhattamisra, et al. Biomolecules. 2021 Feb;11(2):323. PMC7924042, F9
Pathway figure: Cardioprotective mechanism of catalpol in MI
